Loperamide
Mus musculus, Comparative Toxicogenomics Database, MeSH D008139

Loperamide results in increased expression of mRNA:
- Ch25h, Cyp7a1, Fabp6, Fdps, Hmgcr, Idi1, Lss, Mvk, Slc51a, Sqle (PMID 35926757)

Loperamide results in decreased expression of mRNA:
- Abcb11, Abcc2, Abcg5, Nr0b2 (PMID 35926757)
- Ano1, Htr4, Mylk, Ryr3 (PMID 37375548)

Loperamide results in decreased expression of protein:
- Ano1, Nos1, Trpm7 (PMID 37375548)

Interactions in context:
- ABCB1A protein affects the susceptibility to Loperamide (PMID 15502009)
- ABCB1B protein affects the susceptibility to Loperamide (PMID 15502009)
- Foeniculum vulgare fruit inhibits the reaction [Loperamide results in decreased expression of ANO1 mRNA] (PMID 37375548)
- Foeniculum vulgare fruit inhibits the reaction [Loperamide results in decreased expression of ANO1 protein] (PMID 37375548)
- mosapride inhibits the reaction [Loperamide results in decreased expression of ANO1 mRNA] (PMID 37375548)
- mosapride inhibits the reaction [Loperamide results in decreased expression of ANO1 protein] (PMID 37375548)
- Foeniculum vulgare fruit inhibits the reaction [Loperamide results in decreased expression of HTR4 mRNA] (PMID 37375548)
- mosapride inhibits the reaction [Loperamide results in decreased expression of HTR4 mRNA] (PMID 37375548)
- Foeniculum vulgare fruit inhibits the reaction [Loperamide results in decreased expression of MYLK mRNA] (PMID 37375548)
- mosapride inhibits the reaction [Loperamide results in decreased expression of MYLK mRNA] (PMID 37375548)
- Foeniculum vulgare fruit inhibits the reaction [Loperamide results in decreased expression of NOS1 protein] (PMID 37375548)
- mosapride inhibits the reaction [Loperamide results in decreased expression of NOS1 protein] (PMID 37375548)
- OPRD1 protein affects the susceptibility to Loperamide (PMID 25261794)
- Foeniculum vulgare fruit inhibits the reaction [Loperamide results in decreased expression of RYR3 mRNA] (PMID 37375548)
- mosapride inhibits the reaction [Loperamide results in decreased expression of RYR3 mRNA] (PMID 37375548)
- Foeniculum vulgare fruit inhibits the reaction [Loperamide results in decreased expression of TRPM7 protein] (PMID 37375548)

Effects on cell and tissue processes:
- Loperamide results in increased bile acid biosynthetic process, in Liver (PMID 35926757)
- Loperamide results in decreased chlorinated hydrocarbon catabolic process, in Microsomes, Liver (PMID 28647665)
- [Loperamide results in decreased chlorinated hydrocarbon catabolic process] which results in decreased hydrolysis of Fluorescent Dyes, in Microsomes, Liver (PMID 28647665)
- Loperamide inhibits the reaction [INS protein results in increased establishment of protein localization to plasma membrane], in 3T3-L1 Cells (PMID 30591588)
- Loperamide inhibits the reaction [[INS protein results in increased establishment of protein localization to plasma membrane] which affects the localization of SLC2A4 protein], in 3T3-L1 Cells (PMID 30591588)
- Foeniculum vulgare fruit inhibits the reaction [Loperamide results in decreased intestinal motility], in Intestines (PMID 37375548)
- Loperamide results in decreased intestinal motility, in Intestines (PMID 37375548)
- mosapride inhibits the reaction [Loperamide results in decreased intestinal motility], in Intestines (PMID 37375548)
- Loperamide results in increased positive regulation of cholesterol biosynthetic process, in Liver (PMID 35926757)
- Loperamide results in decreased regulation of bile acid secretion, in Liver (PMID 35926757)
